# Secondary metabolites: isoprenoid biosynthesis (nonmevalonate pathway) (PW000975)

Organism: Escherichia coli K-12 MG1655
Source: ECMDB

## Proteins
1-deoxy-D-xylulose 5-phosphate reductoisomerase (dxr, b0173, P45568); 1-deoxy-D-xylulose-5-phosphate synthase (dxs, b0420, P77488); 2-C-methyl-D-erythritol 2,4-cyclodiphosphate synthase (ispF, b2746, P62617); 2-C-methyl-D-erythritol 4-phosphate cytidylyltransferase (ispD, b2747, Q46893); 4-diphosphocytidyl-2-C-methyl-D-erythritol kinase (ispE, b1208, P62615); 4-hydroxy-3-methylbut-2-en-1-yl diphosphate synthase (ispG, b2515, P62620); 4-hydroxy-3-methylbut-2-enyl diphosphate reductase (ispH, b0029, P62623); Isopentenyl-diphosphate Delta-isomerase (idi, b2889, Q46822)

## Metabolites
1-Deoxy-D-xylulose 5-phosphate; 1-Hydroxy-2-methyl-2-(E)-butenyl 4-diphosphate; 2-C-Methyl-D-erythritol-2,4-cyclodiphosphate; 2-Phospho-4-(cytidine 5'-diphospho)-2-C-methyl-D-erythritol; 4-(Cytidine 5'-diphospho)-2-C-methyl-D-erythritol; ADP; Adenosine triphosphate; Carbon dioxide; Cytidine monophosphate; Cytidine triphosphate; D-Glyceraldehyde 3-phosphate; Dimethylallylpyrophosphate; FAD; Hydrogen ion; Isopentenyl pyrophosphate; Magnesium; Manganese; NADH; NADP; NADPH; Pyrophosphate; Water; Zinc

## Reactions of these enzymes among the pathway's metabolites
1. D-Glyceraldehyde 3-phosphate + Hydrogen ion => Carbon dioxide + 1-Deoxy-D-xylulose 5-phosphate; enzyme: 1-deoxy-D-xylulose-5-phosphate synthase (dxs)
2. D-Glyceraldehyde 3-phosphate <=> 1-Deoxy-D-xylulose 5-phosphate; enzyme: 1-deoxy-D-xylulose-5-phosphate synthase (dxs)
3. 4-(cytidine 5'-diphospho)-2-C-methyl-D-erythritol + Adenosine triphosphate + 4-(Cytidine 5'-diphospho)-2-C-methyl-D-erythritol => Adenosine diphosphate + Hydrogen ion + 2-phospho-4-(cytidine 5'-diphospho)-2-C-methyl-D-erythritol + ADP + 2-Phospho-4-(cytidine 5'-diphospho)-2-C-methyl-D-erythritol; enzyme: 4-diphosphocytidyl-2-C-methyl-D-erythritol kinase (ispE)
4. 2-phospho-4-(cytidine 5'-diphospho)-2-C-methyl-D-erythritol + 2-Phospho-4-(cytidine 5'-diphospho)-2-C-methyl-D-erythritol => Cytidine monophosphate + 2-C-Methyl-D-erythritol-2,4-cyclodiphosphate; enzyme: 2-C-methyl-D-erythritol 2,4-cyclodiphosphate synthase (ispF)
5. 2-Phospho-4-(cytidine 5'-diphospho)-2-C-methyl-D-erythritol => Cytidine monophosphate; enzyme: 2-C-methyl-D-erythritol 2,4-cyclodiphosphate synthase (ispF)
6. 4-(cytidine 5'-diphospho)-2-C-methyl-D-erythritol + Adenosine triphosphate => Adenosine diphosphate + Hydrogen Ion + 2-phospho-4-(cytidine 5'-diphospho)-2-C-methyl-D-erythritol; enzyme: 4-diphosphocytidyl-2-C-methyl-D-erythritol kinase (ispE)
7. 1-Hydroxy-2-methyl-2-(E)-butenyl 4-diphosphate + Hydrogen ion + NADPH => Water + NADPH + Isopentenyl pyrophosphate; enzyme: 4-hydroxy-3-methylbut-2-enyl diphosphate reductase (ispH)
8. Isopentenyl pyrophosphate <=> Dimethylallylpyrophosphate; enzyme: Isopentenyl-diphosphate Delta-isomerase (idi)
9. 1-Hydroxy-2-methyl-2-(E)-butenyl 4-diphosphate + Hydrogen ion + NADPH => NADP + Water + Dimethylallylpyrophosphate; enzyme: 4-hydroxy-3-methylbut-2-enyl diphosphate reductase (ispH)